Und-PP-MurNAc-(GlcNAc)-L-Ala-D-isoglutaminyl-L-Lys-(Gly)-D-Ala-D-Ala (cpd17666) in ModelSEED biochemistry

formula C96H158N10O26P2, charge -2; SMILES CC(=O)N[C@H]1[C@H](O[C@H]2[C@H](O[C@H](C)C(=O)N[C@@H](C)C(=O)N[C@H](CCC(=O)N[C@@H](CCCCNC(=O)C[NH3+])C(=O)N[C@H](C)C(=O)N[C@H](C)C(=O)[O-])C(N)=O)[C@@H](NC(C)=O)[C@@H](OP(=O)([O-])OP(=O)([O-])OC/C=C(/C)CC/C=C(/C)CC/C=C(/C)CC/C=C(/C)CC/C=C(/C)CC/C=C(/C)CC/C=C(/C)CC/C=C(/C)CC/C=C(\C)CC/C=C(\C)CCC=C(C)C)O[C@@H]2CO)O[C@H](CO)[C@@H](O)[C@@H]1O; InChIKey VCKYTGCICDTHCU-OQUIGZRYSA-L

Synonyms: Undecaprenyl-diphospho-N-acetylmuramoyl-(N-acetylglucosamine)-L-alanyl-D-isoglutaminyl-L-lysyl-(glycyl)-D-alanyl-D-alanine; beta-D-GlcNAc-(1->4)-Mur2Ac(oyl-L-Ala-D-isoglutaminyl-L-Lys-(N(6)-Gly)-D-Ala-D-Ala)-di-trans,octa-cis-undecaprenyl diphosphate

KEGG C17541; ChEBI 62234

Formed in:
- Undecaprenyl-diphospho-N-acetylmuramoyl-(N-acetylglucosamine)-L-alanyl-D-isoglutaminyl-L-lysyl-D-alanyl-D-alanine + Glycyl-tRNA(Gly) <=> H+ + tRNA(Gly) + Und-PP-MurNAc-(GlcNAc)-L-Ala-D-isoglutaminyl-L-Lys-(Gly)-D-Ala-D-Ala (rxn14297, EC 2.3.2.16)
Consumed in:
- 2 Glycyl-tRNA(Gly) + Und-PP-MurNAc-(GlcNAc)-L-Ala-D-isoglutaminyl-L-Lys-(Gly)-D-Ala-D-Ala <=> 2 H+ + 2 tRNA(Gly) + Und-PP-MurNAc-(GlcNAc)-L-Ala-D-isoglutaminyl-L-Lys-(Gly)3-D-Ala-D-Ala (rxn14147, EC 2.3.2.17)